KEGG pathway: D-Glutamine and D-glutamate metabolism

11 reactions in ModelSEED biochemistry, ordered through shared intermediates.

1. rxn00189 | L-Glutamine amidohydrolase | H2O + L-Glutamine => NH3 + L-Glutamate | EC 3.5.1.2, 3.5.1.38, 6.3.5.4, 6.3.5.5; dG'0 -4.0 +/- 0.0 kcal/mol (openTECR)
2. rxn00182 | L-glutamate:NAD+ oxidoreductase (deaminating) | H2O + NAD + L-Glutamate <=> NADH + NH3 + 2-Oxoglutarate + H+ | EC 1.4.1.2, 1.4.1.3, 1.4.1.4; dG'0 8.2 +/- 1.5 kcal/mol (openTECR)
3. rxn00184 | L-Glutamate:NADP+ oxidoreductase (deaminating) | H2O + NADP + L-Glutamate <=> NADPH + NH3 + 2-Oxoglutarate + H+ | EC 1.4.1.3, 1.4.1.4; dG'0 8.4 +/- 0.6 kcal/mol (openTECR)
4. rxn00417 | glutamine racemase | L-Glutamine <=> D-Glutamine | EC 5.1.1.10; dG'0 0.6 +/- 1.8 kcal/mol (dGPredictor)
5. rxn01153 | D-Glutamine amidohydrolase | H2O + D-Glutamine => NH3 + D-Glutamate | EC 3.5.1.2, 3.5.1.35, 3.5.1.38; dG'0 -4.0 +/- 0.0 kcal/mol (openTECR)
6. rxn00210 | D-Glutamate:oxygen oxidoreductase (deaminating) | H2O + O2 + D-Glutamate => NH3 + 2-Oxoglutarate + H2O2 | EC 1.4.3.15, 1.4.3.7; dG'0 -23.0 +/- 1.1 kcal/mol (Group contribution)
7. rxn02286 | UDP-N-acetylmuramate:L-alanine ligase (ADP-forming) | ATP + L-Alanine + UDP-MurNAc <=> ADP + Phosphate + H+ + UDP-N-acetylmuramoyl-L-alanine | EC 6.3.2.8; dG'0 -4.2 +/- 0.6 kcal/mol (eQuilibrator)
8. rxn02008 | UDP-N-acetylmuramoyl-L-alanine:D-glutamate ligase(ADP-forming) | ATP + D-Glutamate + UDP-N-acetylmuramoyl-L-alanine <=> ADP + Phosphate + H+ + UDP-N-acetylmuramoyl-L-alanyl-D-glutamate | EC 6.3.2.9
9. rxn00193 | glutamate racemase | L-Glutamate <=> D-Glutamate | EC 5.1.1.3; dG'0 -0.0 +/- 0.0 kcal/mol (openTECR)
10. rxn01157 | D-glutamate hydro-lyase (cyclizing; 5-oxo-D-proline-forming) | D-Glutamate <=> H2O + 5-Oxo-D-proline | EC 4.2.1.48; dG'0 -2.0 +/- 0.2 kcal/mol (openTECR)
11. rxn11586 | D-Glutamine:D-glutamyl-peptide 5-glutamyltransferase | D-Glutamine + D-Glutamyl-peptide <=> NH3 + 5-D-Glutamyl-D-glutamyl-peptide | EC 2.3.2.1